Pathway figure: INHIBITION OF MAPK AND STIMULATION OF AKT KINASE SIGNALING PATHWAYS: TWO APPROACHES WITH THERAPEUTIC POTENTIAL IN THE TREATMENT OF NEURODEGENERATIVE DISEASE
Paper: INHIBITION OF MAPK AND STIMULATION OF AKT KINASE SIGNALING PATHWAYS: TWO APPROACHES WITH THERAPEUTIC POTENTIAL IN THE TREATMENT OF NEURODEGENERATIVE DISEASE. Robert E. Burke. Pharmacol Ther. ;114(3):261-277. PMC1964795, F5
Candidate Homo sapiens genes, from OCR of the figure and alias matching: TSC2, TSC1, RHEB, MDM2, BAX, BAD

Caption: Akt has been described to inhibit apoptosis at multiple levels: signaling pathways, transcription factors, and, in the intrinsic pathway of PCD, at pre-mitochondrial, mitochondrial, and post-mitochondrial levels. Detailed mechanisms for some of these pathways are presented in the text. For more complete reviews, see (; ; ).
